phosphatidylinositol-4,5-bisphosphate 3-kinase
Rhea reaction RHEA:21292

Enzyme classification: EC 2.7.1.153, phosphatidylinositol-4,5-bisphosphate 3-kinase
Equation: a 1,2-diacyl-sn-glycero-3-phospho-(1D-myo-inositol-4,5-bisphosphate) + ATP = a 1,2-diacyl-sn-glycero-3-phospho-(1D-myo-inositol-3,4,5-trisphosphate) + ADP + H(+)
Left side:
- a 1,2-diacyl-sn-glycero-3-phospho-(1D-myo-inositol-4,5-bisphosphate) [1-phosphatidyl-1D-myo-inositol 4,5-bisphosphate(5−)]: CHEBI:58456; formula C11H14O19P3R2, charge -5; SMILES *C(=O)OC[C@H](COP(=O)([O-])O[C@@H]1[C@H](O)[C@H](O)[C@@H](OP(=O)([O-])[O-])[C@H](OP(=O)([O-])[O-])[C@H]1O)OC(*)=O
- ATP [ATP(4−)]: CHEBI:30616; formula C10H12N5O13P3, charge -4; SMILES Nc1ncnc2c1ncn2[C@@H]1O[C@H](COP(=O)([O-])OP(=O)([O-])OP(=O)([O-])[O-])[C@@H](O)[C@H]1O
Right side:
- a 1,2-diacyl-sn-glycero-3-phospho-(1D-myo-inositol-3,4,5-trisphosphate) [1-phosphatidyl-1D-myo-inositol 3,4,5-trisphosphate(7−)]: CHEBI:57836; formula C11H13O22P4R2, charge -7; SMILES *C(=O)OC[C@H](COP(=O)([O-])O[C@H]1[C@H](O)[C@@H](OP(=O)([O-])[O-])[C@H](OP(=O)([O-])[O-])[C@@H](OP(=O)([O-])[O-])[C@H]1O)OC(*)=O
- ADP [ADP(3−)]: CHEBI:456216; formula C10H12N5O10P2, charge -3; SMILES Nc1ncnc2c1ncn2[C@@H]1O[C@H](COP(=O)([O-])OP(=O)([O-])[O-])[C@@H](O)[C@H]1O
- H(+) [hydron]: CHEBI:15378; formula H, charge 1; SMILES [H+]
Reaction SMILES (left to right): *C(=O)OC[C@]([H])(COP(=O)([O-])O[C@@H]1[C@H](O)[C@H](O)[C@@H](OP(=O)([O-])[O-])[C@H](OP(=O)([O-])[O-])[C@H]1O)OC(*)=O.NC1=NC=NC2=C1N=CN2[C@@H]1O[C@H](COP(=O)([O-])OP(=O)([O-])OP(=O)([O-])[O-])[C@@H](O)[C@H]1O>>*C(=O)OC[C@]([H])(COP(=O)([O-])O[C@H]1[C@H](O)[C@@H](OP(=O)([O-])[O-])[C@H](OP(=O)([O-])[O-])[C@@H](OP(=O)([O-])[O-])[C@H]1O)OC(*)=O.NC1=NC=NC2=C1N=CN2[C@@H]1O[C@H](COP(=O)([O-])OP(=O)([O-])[O-])[C@@H](O)[C@H]1O.[H+]
Status: approved, chemically balanced.
Gene Ontology function: GO:0046934 1-phosphatidylinositol-4,5-bisphosphate 3-kinase activity
Cross-references: Reactome R-HSA-109699.5; Reactome R-HSA-1226014.2; Reactome R-HSA-1250370.4; Reactome R-HSA-1250462.3; Reactome R-HSA-1306957.3; Reactome R-HSA-1306979.3; Reactome R-HSA-1433514.4; Reactome R-HSA-1676048.3; Reactome R-HSA-177939.3; Reactome R-HSA-1839091.3; Reactome R-HSA-1839107.3; Reactome R-HSA-186800.2; Reactome R-HSA-198266.6; Reactome R-HSA-201510.2; Reactome R-HSA-202365.3; Reactome R-HSA-2029271.2; Reactome R-HSA-2316434.9; Reactome R-HSA-2394007.2; Reactome R-HSA-2424480.2; Reactome R-HSA-2730870.2; Reactome R-HSA-389158.2; Reactome R-HSA-392300.2; Reactome R-HSA-437162.2; Reactome R-HSA-5218819.2; Reactome R-HSA-5637801.3; Reactome R-HSA-5654690.3; Reactome R-HSA-5654692.3; Reactome R-HSA-5654697.3; Reactome R-HSA-5654701.2; Reactome R-HSA-5654705.2; Reactome R-HSA-5654709.3; Reactome R-HSA-5654714.3; Reactome R-HSA-5654717.2; Reactome R-HSA-5655235.2; Reactome R-HSA-5655289.3; Reactome R-HSA-5655290.2; Reactome R-HSA-5655323.2; Reactome R-HSA-8852019.2; Reactome R-HSA-9021627.2; Reactome R-HSA-9028519.2; Reactome R-HSA-9603445.3; Reactome R-HSA-9664664.2; Reactome R-HSA-9664940.2; Reactome R-HSA-9665407.2; Reactome R-HSA-9670433.2; Reactome R-HSA-9672162.2; Reactome R-HSA-9672177.2; Reactome R-HSA-9680389.2; Reactome R-HSA-9712084.2; Reactome R-HSA-9860816.1; MetaCyc 2.7.1.153-RXN; KEGG R04545
General form of 2 reaction(s):
- 1-octadecanoyl-2-(5Z,8Z,11Z,14Z)-eicosatetraenoyl-sn-glycero-3-phospho-1D-myo-inositol 4,5-bisphosphate + ATP = 1-octadecanoyl-2-(5Z,8Z,11Z,14Z-eicosatetraenoyl)-sn-glycero-3-phospho-(1D-myo-inositol 3,4,5-triphosphate) + ADP + H(+) (RHEA:43396)
- 1,2-dioctanoyl-sn-glycero-3-phospho-(1D-myo-inositol-4,5-bisphosphate) + ATP = 1,2-dioctanoyl-sn-glycero-3-phospho-(1D-myo-inositol-3,4,5-trisphosphate) + ADP + H(+) (RHEA:55632)

Enzymes curated in Swiss-Prot (19 proteins, 7 organisms):
- Homo sapiens (Human): PIK3CD, Phosphatidylinositol 4,5-bisphosphate 3-kinase catalytic subunit delta isoform (O00329; physiological direction left-to-right; experimental; PMID:15135396); PIK3C2A, Phosphatidylinositol 4-phosphate 3-kinase C2 domain-containing subunit alpha (O00443; physiological direction left-to-right; experimental; PMID:11239472, PMID:9337861); PIK3CA, Phosphatidylinositol 4,5-bisphosphate 3-kinase catalytic subunit alpha isoform (P42336; physiological direction left-to-right; experimental; PMID:15135396, PMID:28676499); PIK3CB, Phosphatidylinositol 4,5-bisphosphate 3-kinase catalytic subunit beta isoform (P42338; physiological direction left-to-right; experimental; PMID:12502714, PMID:15135396); PIK3CG, Phosphatidylinositol 4,5-bisphosphate 3-kinase catalytic subunit gamma isoform (P48736; physiological direction left-to-right; experimental; PMID:15135396, PMID:16123124, PMID:31554793); IPMK, Inositol polyphosphate multikinase (Q8NFU5; physiological direction left-to-right; by similarity)
- Rattus norvegicus (Rat): Pik3ca, Phosphatidylinositol 4,5-bisphosphate 3-kinase catalytic subunit alpha isoform (A0A0G2K344; physiological direction left-to-right; by similarity); Ipmk, Inositol polyphosphate multikinase (Q99NI4; physiological direction left-to-right; experimental; PMID:16123124); Pik3cb, Phosphatidylinositol 4,5-bisphosphate 3-kinase catalytic subunit beta isoform (Q9Z1L0; physiological direction left-to-right; by similarity)
- Saccharomyces cerevisiae (strain ATCC 204508 / S288c) (Baker's yeast): ARG82, Inositol polyphosphate multikinase (P07250; physiological direction left-to-right; experimental; PMID:16123124)
- Bos taurus (Bovine): PIK3CA, Phosphatidylinositol 4,5-bisphosphate 3-kinase catalytic subunit alpha isoform (P32871; physiological direction left-to-right; by similarity)
- Mus musculus (Mouse): Pik3cd, Phosphatidylinositol 4,5-bisphosphate 3-kinase catalytic subunit delta isoform (O35904; physiological direction left-to-right; by similarity); Pik3ca, Phosphatidylinositol 4,5-bisphosphate 3-kinase catalytic subunit alpha isoform (P42337; physiological direction left-to-right; by similarity); Pik3c2a, Phosphatidylinositol 4-phosphate 3-kinase C2 domain-containing subunit alpha (Q61194; physiological direction left-to-right; by similarity); Ipmk, Inositol polyphosphate multikinase (Q7TT16; physiological direction left-to-right; by similarity); Pik3cb, Phosphatidylinositol 4,5-bisphosphate 3-kinase catalytic subunit beta isoform (Q8BTI9; physiological direction left-to-right; by similarity); Pik3cg, Phosphatidylinositol 4,5-bisphosphate 3-kinase catalytic subunit gamma isoform (Q9JHG7; physiological direction left-to-right; by similarity)
- Pongo abelii (Sumatran orangutan) (Pongo pygmaeus abelii): PIK3C2A, Phosphatidylinositol 4-phosphate 3-kinase C2 domain-containing subunit alpha (Q5RAY1; physiological direction left-to-right; by similarity)
- Sus scrofa (Pig): PIK3CG, Phosphatidylinositol 4,5-bisphosphate 3-kinase catalytic subunit gamma isoform (O02697; physiological direction left-to-right; by similarity)

Literature: PMID:16123124, PMID:15135396
